TYRP1
Organism: Homo sapiens
Identifier: P17643
Protein name: 5,6-dihydroxyindole-2-carboxylic acid oxidase

Regulation collected from pathway and interaction resources:
- GIPC1 (PDZ domain-containing protein GIPC1) acts on TYRP1 [DOMINO, HPRD, Lit-BM-17, PDZBase, SPIKE; PMID 11441007]
- TP53 (Cellular tumor antigen p53) activates TYRP1 [SPIKE, Wang; PMID 18431400]
- Signalling regulators without a cited paper, each activates TYRP1: MITF [Wang]
- MITF (Microphthalmia-associated transcription factor) induces transcription of TYRP1 [ExTRI, KEGG, PAZAR, SIGNOR, TFactS, TRRUST, DoRothEA confidence A; PMID 10080955, 11237412, 11310793, 12136092, 12204775, 17457519, 19067971, 1999537, 19995375, 22371403, 8749302, 8995290]
- REST (RE1-silencing transcription factor) represses transcription of TYRP1 [ExTRI, NTNU.Curated; PMID 17084381]
- TBX2 (T-box transcription factor TBX2) represses transcription of TYRP1 [ExTRI, GOA; PMID 9710594]
- TCF4 (Transcription factor 4) represses transcription of TYRP1 [Pavlidis2021; PMID 11382753]
- TFEB (Transcription factor EB) induces transcription of TYRP1 [TRRUST, DoRothEA confidence D; PMID 10707962]
- TP53 (Cellular tumor antigen p53) induces transcription of TYRP1 [DoRothEA-reviews, RegNetwork, TFactS, TRED, DoRothEA confidence A; PMID 10640990]

Intercellular roles and location: cell surface, extracellular, intracellular, plasma membrane transmembrane, transmembrane, transmembrane predicted